Organism: Escherichia coli K-12 MG1655
EC: 6.2.1.30
General function: Involved in catalytic activity
Specific function: Catalyzes the activation of phenylacetic acid to phenylacetyl-CoA

## Pathways
Microbial metabolism in diverse environments (ec01120); Phenylalanine metabolism (ec00360)

## Metabolites
Adenosine monophosphate; Adenosine triphosphate; Benzeneacetic acid; Coenzyme A; Phenylacetyl-CoA; Pyrophosphate

## Gene Ontology
Function: catalytic activity
Process: metabolic process

## References
PMID 9278503, PMID 10766858, PMID 9748275, PMID 16738553

Protein: Phenylacetate-coenzyme A ligase (paaK, b1398, UniProt P76085); also called Phenylacetyl-CoA ligase, PA-CoA ligase